Relations of Homo sapiens RHAG in Comparative Toxicogenomics Database, through Pathway Commons

RHAG is affected by N(alpha)-methyl-L-tryptophan [PMID 31054353]; benzo[a]pyrene [PMID 27901495]; cobalt dichloride [PMID 22941251]; doxorubicin [PMID 29803840]; valproic acid [PMID 25979313].